Exploiting sulphur-carrier proteins from primary metabolism for 2-thiosugar biosynthesis
Exploiting sulphur-carrier proteins from primary metabolism for 2-thiosugar biosynthesis. Eita Sasaki, et al. Nature. 2014 Jun 19;510(7505):427-431. PMC4082789, F1

a, Proposed BexX-catalyzed 2-thiosugar formation. The active site lysine residue (K110), of BexX initially forms an imine bond with G6P (3) at the C1 position, which is isomerized first to a C1–C2 enamine and then a C2-ketone intermediate (4). Subsequent nucleophilic attack by a sulphur donor occurs at the C2 position of 4 to incorporate a sulphur atom in the 2SG6P (5) product. b, ThiG-catalyzed thiazole phosphate biosynthetic pathway. c, Stereo diagram of BexX active site. Active site side chains and Lys110-G6P intermediate are depicted as sticks with the carbon atoms of residues colored in green and purple, respectively. The Fo-Fc simulated annealing (SA)-omit map of Lys110-G6P intermediate contoured at 4 sigma is shown in gray. Water molecules are shown as red spheres. The carbon atoms of G6P are numbered from C1 to C6.

Candidate Homo sapiens genes, from OCR of the figure and alias matching: C6, C5, C3, C2
